Mitophagy Is Required for Acute Cardioprotection by Simvastatin
Mitophagy Is Required for Acute Cardioprotection by Simvastatin. Allen M. Andres, et al. Antioxid Redox Signal. 2014 Nov 10;21(14):1960-1973. PMC4208607, F8

Proposed mechanism for statin-mediated cardioprotection. Statins are able to afford cardioprotection through an unknown mechanism beyond their ability to lower circulating levels of plasma cholesterol. Our findings elucidate this pathway and provide evidence for the first time that statin-mediated cardioprotection involves triggering mitophagy in the heart. Here we propose a mechanism by which statins promote cardiac mitophagy, which is essential for its protective effect: (1) Depletion of mevalonate (via inhibition of HMG-CoA reductase) attenuates Akt/mTOR signaling. (2) Diminished Akt/mTOR signaling relieves the inhibition of ULK1 resulting in increased macroautophagy. (3) Depletion of mevalonate results in loss of coenzyme Q10, thereby impairing the ability of mitochondria to maintain their membrane potential. Autophagy targeting machinery is recruited to depolarized mitochondria. This mitophagy machinery includes (but is not limited to) Parkin and p62/SQSTM1. These elements of statin treatment set the stage for promoting mitophagy in the heart. (4) Increased mitophagy confers cardioprotection against I/R injury. HMG-CoA, 3-hydroxy-3-methylglutaryl coenzyme A; I/R, ischemia/reperfusion.
